Relations of Homo sapiens KRTAP23-1 in Comparative Toxicogenomics Database, through Pathway Commons
This database curates links between chemicals and genes. Its gene-to-gene pairs are inferred by rule, often only because both genes are linked to the same chemical, so the cited papers may not show a direct effect.

KRTAP23-1 is affected by 4,4'-sulfonyldiphenol [PMID 31601247]; CGP 52608 [PMID 28238834]; benzo[a]pyrene [PMID 27901495]; butanal [PMID 26079696]; toluene [PMID 26717081].
KRTAP23-1 is in a complex with RORA.